Relations of Homo sapiens TVP23B in Comparative Toxicogenomics Database, through Pathway Commons
Gene-to-gene relations here were derived automatically, often by joining two papers through a shared chemical. They need not mean that one gene acts on the other.

TVP23B is affected by CGP 52608 [PMID 28238834]; acrolein [PMID 32699268]; all-trans-retinoic acid [PMID 33167477]; alpha-pinene [PMID 32699268]; aristolochic acid A [PMID 33212167]; benzo[a]pyrene [PMID 27901495]; benzo[a]pyrene diol epoxide I [PMID 20018196]; cadmium atom [PMID 35301059]; copper(II) sulfate [PMID 19549813]; crocidolite asbestos [PMID 29523930]; dicrotophos [PMID 28302478]; dioxygen [PMID 24236059]; ozone [PMID 32699268]; perfluorooctane-1-sulfonic acid [PMID 27153767]; sunitinib [PMID 31533062]; volatile organic compound [PMID 32699268].
TVP23B is in a complex with RORA.